Category: Type I RTKs: ErbB (epidermal growth factor) receptor family
Organism: Homo sapiens
Source: scConnect, family

Members (4):
- EGFR, ERBB2, ERBB3, ERBB4